Text mining of the figure suggests these Homo sapiens genes: FMNL3, SOCS7, PIM2, GPI, EPHB4, PEAK1, LRP8, MSN, SRP19, TERF1, TXNIP, ANKRD23, GSK3B, ANP32E, NEK4, BTG2, XRCC3, TFRC, STAT3, NDRG1, FOXC1, NONO, ARHGDIA, MAZ, TNFRSF13C, MNT, XIAP, ZNF417, SASH3, ZNF708, SAMD4B, ZNF394, ZNF329, REL, CCL11, LDLR, DIP2A, E2F2, SCML2, PSD4, WIPF3, MDM2, ACVRL1, TPM3, TEAD2, ZFP36L1, TPM4, LCOR, KMT2D, WNT7B, NGFR, SESN3, SLC39A1, PRCP, WNT7A, PTK2B, FNTB, MLLT1, ZFP30, ZNF70, AGAP1, TFAP2B, SLC35H1, ACVR1B, SRSF1, SLC3A1

Caption: Gene Ontology and Kyoto Encyclopedia of Genes and Genomes pathway analysis of the target genes of CTD-2357A8.3 in HNSCC tissues. Analysis of the 213 mRNAs was performed using the Database for Annotation, Visualization, and Integrated Discovery and visualized using Cytoscape. ‘Signaling pathways regulating pluripotency of stem cells’ (hsa04550, P=0.003), ‘proteoglycans in cancer’ (hsa05205, P=0.02), ‘transcriptional misregulation in cancer’ (hsa05202, P=0.033) and ‘chemokine signaling pathway’ (hsa04062, P=0.049) were the top four significantly enriched gene sets.
Paper: Integrated analysis of lncRNA CTD-2357A8.3 expression and its potential roles in head and neck squamous cell carcinoma. Bo Zou, et al. Oncol Lett. 2019 Dec;18(6):6371-6378. PMC6876322, F4
Pathway figure: Gene Ontology and Kyoto Encyclopedia of Genes and Genomes pathway analysis of the target genes of CTD-2357A8.3 in HNSCC tissues
